Inhibition of PKR
Signed pathway graph from Reactome. Organism: Homo sapiens.

- NS1 Homodimer activates or gives rise to (+) NS1:Viral dsRNA Complex
- NS1 Homodimer:PKR Complex is a complex of NS1 Homodimer, EIF2AK2

Genes (1): EIF2AK2